A KEGG ortholog group

[Functional classification]
KEGG Orthology (KO) > Brite Hierarchies > Protein families: metabolism > Cytochrome P450
Enzymes > 1. Oxidoreductases > 1.14  Acting on paired donors, with incorporation or reduction of molecular oxygen > 1.14.14  With reduced flavin or flavoprotein as one donor, and incorporation of one atom of oxygen into the other donor > 1.14.14.1  unspecific monooxygenase
Cytochrome P450 > Cytochrome P450, animal type > CYP4 family

Name of this ortholog: cytochrome P450 family 4 subfamily Z
KEGG ortholog K07429
Symbol: CYP4Z
EC: 1.14.14.1

[Genes in model organisms]
Homo sapiens (human): CYP4Z1

[References]
Rieger MA et al. Identification of a novel mammary-restricted cytochrome P450, CYP4Z1, with overexpression in breast carcinoma. Cancer Res 64:2357-64 (2004) PMID:15059886 [CYP4Z1]
